Pathway figure: Lessons on transcriptional control from the serum response network
Paper: Lessons on transcriptional control from the serum response network. Matthew D. Galbraith, et al. Curr Opin Genet Dev. ;21(2):160-166. PMC3070842, Figure 1
Candidate Homo sapiens genes, from OCR of the figure and alias matching: FOS, EGR1, NUP50, SRF, HMGN1, IFNG

Caption: Stimulation of receptor tyrosine kinases (RTKs) by growth factors activates the Ras-Raf-MEK-ERK pathway and leads to the accumulation of phosphorylated active ERK1/2 in the nucleus. ERK1/2 are recruited to the promoters of target genes where they phosphorylate numerous targets in the nucleus including ETS transcription factors (e.g. ELK1), downstream kinases (e.g. MSK1) and transcriptional cofactors, which contribute to the induction of IEGs such as FOS and EGR1. In addition, ERK1/2 can also phosphorylate components of the nucleosome remodeling complex SWI/SNF, the nuclear pore, and the mRNA processing machinery. It appears that ERK2 can also act as a repressor, independently of its kinase activity, by binding to a DNA motif found at the promoters of genes regulated by IFNγ.
